Limonenes (cpd27407) in ModelSEED biochemistry

formula C10H16, charge 0, mass 136.0; SMILES C=C(C)C1CC=C(C)CC1; InChIKey XMGQYMWWDOXHJM-UHFFFAOYSA-N

Synonyms: 1,8-p-menthadiene; cajeputene; dipentene

MetaCyc Limonenes

Consumed in:
- NADPH + O2 + H+ + Limonenes => H2O + NADP + Limonene-1-2-epoxides (rxn25550, EC 1.14.13.-, 1.14.13.107)
- H2O + Acceptor + Limonenes <=> Donor-H2 + Perillyl-Alcohols (rxn60106)